Relations of Homo sapiens ZNF250 in Comparative Toxicogenomics Database, through Pathway Commons

ZNF250 is affected by Lactic Acid [PMID 30851411]; Resveratrol [PMID 23557933]; atrazine [PMID 22378314]; benzene [PMID 19162166]; benzo[a]pyrene [PMID 27901495]; caffeine [PMID 35688186]; cyclosporin A [PMID 20106945]; ethyl methanesulfonate [PMID 23649840]; methyl methanesulfonate [PMID 23649840]; nickel atom [PMID 25583101]; sodium arsenite [PMID 22714537].